Anthocyanidin (cpd11993) in ModelSEED biochemistry

formula C15H8O5R2, charge 0, mass 270.0; SMILES *c1cc(-c2[o+]c3cc(O)cc([O-])c3cc2O)cc(*)c1O

KEGG C02003

Formed in:
- 2 NAD + Favan-3-ol <=> 2 NADH + 2 H+ + Anthocyanidin (rxn07248, EC 1.3.1.77)
- 2 NADP + Favan-3-ol <=> 2 NADPH + 2 H+ + Anthocyanidin (rxn07249, EC 1.3.1.77)
Consumed in:
- UDP-glucose + Anthocyanidin <=> UDP + H+ + Anthocyanidin-3-O-D-glucoside (rxn06487, EC 2.4.1.115)
- UDP-glucose + Anthocyanidin <=> UDP + H+ + Anthocyanidin 3-O-beta-D-glucoside (rxn39423)